Candidate Homo sapiens genes, from OCR of the figure and alias matching: TLR4, CCL20, CCR6, IL23R

Caption: . Potential therapeutic targeting of Th22/IL-22 signaling pathways in AD. Skin barrier defects caused by scratching or genetic mutations lead to penetration of external antigens and keratinocyte production of IL-23 via endogenous TLR4 ligand/TLR4 axis. A subset of IL-23R expressing DCs are activated and triggers AHR dependent Th22 immune response. Skin infiltrated CCR6+ Th22 cells induce epidermal hyperplasia and barrier dysfunction via IL-22/IL-22R signaling axis. Targeting TLR4/IL-23/Th22/IL-22 as well as CCL20/CCR6 pathways might be a promising strategy to overcome atopic skin inflammation.
Paper: From Bench to Clinic: the Potential of Therapeutic Targeting of the IL-22 Signaling Pathway in Atopic Dermatitis. Mirim Jin, et al. Immune Netw. 2018 Dec;18(6):e42. PMC6312894, F1
Pathway figure: From Bench to Clinic: the Potential of Therapeutic Targeting of the IL-22 Signaling Pathway in Atopic Dermatitis
